Curated chemical-gene interactions, Comparative Toxicogenomics Database
Organism: Sus scrofa

Interactions in context:
- the compound inhibits the reaction [sodium arsenite results in increased expression of HIF1A mRNA] (PMID 15089098)
- the compound inhibits the reaction [sodium arsenite results in increased expression of VEGFA mRNA] (PMID 15089098)

Compound: bisindolylmaleimide I (MeSH C070515)
